Pathway figure: Schematic model
Paper: G-MDSCs-Derived Exosomal miRNA-143-3p Promotes Proliferation via Targeting of ITM2B in Lung Cancer. Jian-hua Zhou, et al. Onco Targets Ther. 2020;13:9701-9719. PMC7533249, F9
Candidate Homo sapiens genes, from OCR of the figure and alias matching: ITM2B, PIK3CA, PIK3CG, PIK3R3, PIK3R4, PIK3CB, PIK3CD, PIK3R5, PIK3R6, AKT2, AKT3, AKT1

Caption: Schematic model. G-MDSC-derived miRNA-143-3p to promote proliferation of lung cancer cells by targeting ITM2B via PI3K/Akt pathway activation.
